Pathway figure: Proposed model for the activation of oligodendrocyte apoptosis by MHV infection
Paper: Murine coronavirus-induced oligodendrocyte apoptosis is mediated through the activation of the Fas signaling pathway. Yin Liu, et al. Virology. ;360(2):364-375. PMC1851929, Fig. 8
Text mining of the figure suggests these Homo sapiens genes: FAS, FADD, BID, DAXX, BAX, BCL2

Caption: Proposed model for the activation of oligodendrocyte apoptosis by MHV infection. (a) Interaction between the viral S protein and MHV receptor (MHVR). (b) Fusion between viral envelope and cell membrane. (c) Integration of viral envelope proteins (E, M, S, S2) into the cell membrane after fusion. (d) Activation of the Fas signal pathway by virus–cell fusion and the post-fusion complexes. This is likely the major pathway leading to activation of the caspase-8 and mitochondrial apoptotic pathways. (e) An alternative pathway of the activation of the Fas signaling. Solid lines with arrows indicate the steps (pathways) that are supported by experimental data, whereas dashed lines with arrows denote the hypothetic pathways with little or no experimental data. The following blocking reagents were used in the experiments to establish the individual steps of the pathways: the CC1 (anti-MHVR antibody), αS (anti-S protein antibody), Fas/Fc (chimeric soluble receptor), C8IN (caspase-8 inhibitor), C9IN (caspase-9 inhibitor) and Bcl-2 or Bcl-xL.
